Labeling pattern obtained from the metabolism of [2-13C]ALCAR via the pyruvate recycling pathway in brain
Metabolism of acetyl-L-carnitine for energy and neurotransmitter synthesis in the immature rat brain. Susanna Scafidi, et al. J Neurochem. ;114(3):820-831. PMC4949601, Figure 3

Labeling pattern obtained from the metabolism of [2-13C]ALCAR via the pyruvate recycling pathway in brain. The initial labeling of OAA and malate from metabolism of [2-13C]ALCAR in the TCA cycle is show in the bottom left section of the figure. The [3-13C]malate, [2-13C]malate and [3-13C]oxaloacetate and [2-13C]oxaloacetate formed from metabolism of labeled ALCAR in the TCA cycle are converted to pyruvate via either malic enzyme or the combined action of pyruvate kinase and PEPCK, respectively. The labeled pyruvate formed can be converted to lactate and/or alanine labeled in the C1, C2 or C3 positions (‘partial’ recycling pathway). If ‘complete’ recycling occurs the labeled pyruvate formed is converted to acetyl CoA labeled in the C1 position which condenses with citrate in the TCA cycle and gives rise to [5-13C]–α-ketoglutarate and subsequently GLU C5 and GLN C5. [1-13C]–α-ketoglutarate and GLU C1 and GLN C1 is labeled from further metabolism of the [5-13C]–α-ketoglutarate formed from recycling via subsequent turns of the TCA cycle. Although, pyruvate recycling can give rise to acetyl CoA labeled in the C2 position, it is not possible to distinguish this from the [2-13C]acetyl CoA formed directly from [2-13C]ALCAR.
